STK10: pathway-derived functional interactions
Reactome functional interaction network. Organism: Homo sapiens.

STK10 is functionally linked, without direction, to [same complex, shared input] RHOA.